Ortholog: succinoglycan biosynthesis protein ExoH
KEGG ortholog K16560
Symbol: exoH

Pathways:
- Exopolysaccharide biosynthesis (map00543)

References:
- Skorupska A et al. Rhizobial exopolysaccharides: genetic control and symbiotic functions. Microb Cell Fact 5:7 (2006) doi:10.1186/1475-2859-5-7
- Glucksmann MA et al. Family of glycosyl transferases needed for the synthesis of succinoglycan by Rhizobium meliloti. J Bacteriol 175:7033-44 (1993) PMID:8226645
